Pathway figure: Deregulated Signaling Networks in Pancreatic Cancer
Paper: Molecular Pathogenesis of Pancreatic Cancer. Trevor J. Grant, et al. Prog Mol Biol Transl Sci. 2016;144:241-275. PMC6260831, F2
Possible Homo sapiens genes, matched automatically to the figure's text: PTEN, MTOR, KRAS, NF1, BRAF, RHEB, TSC2, TSC1, CCND1, CDK6, CDK4, CTNNB1, STAT3, ELK1, APC, MST1, SAV1, LATS1, MOB1A, TEAD1, TEAD2, TEAD4, TEAD3

Caption: A. RTK and cell cycle-regulatory signaling networks frequently altered in pancreatic cancer. Oncogenes exhibiting gain-of-function mutations are indicated by a dark dashed line. Tumor suppressor genes altered in the disease are indicated by a lighter dashed line. The frequencies at which these genes are altered are also included. Oncogenic KRAS mutation cooperates with the loss of various tumor suppressor genes to promote cellular proliferation, growth, survival, and stem cell renewal. B. Hippo signaling is frequently deregulated in pancreatic cancer. The ability of the pathway to restrict cell growth and induce apoptosis is mediated by a number of stimuli including cell density, glucose levels, serum levels, and cytoskeletal tension.
